DYNLRB2: innate immunity interactions
Curated in InnateDB. Organism: Homo sapiens.

- APP interacts with DYNLRB2 (physical association). protein array, PMID 21832049